# (Galf)1 (GlcNAc)2 (Man)5
KEGG glycan G10087

## Properties
- Mass: 1397.3
- Composition: (Galf)1 (GlcNAc)2 (Man)5

## Cross-references
- CCSD
- GlyTouCan: G32779JS
- JCGGDB: JCGG-STR015154
